Candidate Homo sapiens genes, from OCR of the figure and alias matching: BCR, RELA, MT-CO2, GPX1, CRP, MT3

Caption: Activation of NF-κB and regulation of downstream transcriptional antioxidant and pro-oxidant targets in the canonical pathway (adapted from [,,,,,,]).
Paper: Redox Homeostasis in Poultry: Regulatory Roles of NF-κB. Peter F. Surai, et al. Antioxidants (Basel). 2021 Feb;10(2):186. PMC7912633, F2
Pathway figure: Activation of NFKB and regulation of downstream transcriptional antioxidant and pro-oxidant targets in the canonical pathway (adapted from [,,,,,,])
